Organism: Plasmodium falciparum 3D7
Source: Malaria Parasite Metabolic Pathways (MPMP)

Roles in the map and the genes that fill them:
- eIK1 (EC 2.7.11.1): PF3D7_1444500 (eukaryotic initiation factor 2alpha kinase 1)
- eIK2 (EC 2.7.11.1): PF3D7_0107600 (eukaryotic translation initiation factor 2-alpha kinase 2)

This is the pathway Parasite response to AA depletion

Category: Biochemistry > Amino acid metabolism
